Reaction: 2',3'-Cyclic NADPH + (S)-2,3-dihydrodipicolinate = 2',3'-Cyclic NADP + (S)-2,3,4,5-tetrahydrodipicolinate
Not balanced or not checked.

The same reaction in each source database:
- SABIO-RK: H+ + L-2,3-Dihydrodipicolinate + 2',3'-Cyclic NADPH = 2,3,4,5-Tetrahydrodipicolinate + 2',3'-Cyclic NADP

Names: 4-hydroxy-tetrahydrodipicolinate reductase
EC numbers: 1.17.1.8 (4-hydroxy-tetrahydrodipicolinate reductase)
Source identifiers: SABIO-RK 15057
MetaNetX MNXR172841
